Pathway: L-homocysteine biosynthesis
Organism: Xanthomonas campestris pv. campestris (strain ATCC 33913 / DSM 3586 / NCPPB 528 / LMG 568 / P 25)

Class: Amino-acid biosynthesis

Sub-pathway: L-homocysteine from S-adenosyl-L-homocysteine
Step 1 of 1: Adenosylhomocysteinase, gene ahcY (XCC0752), UniProt Q8PCH5, EC 3.13.2.1
  S-adenosyl-L-homocysteine + H2O = L-homocysteine + adenosine [RHEA:21708]
  Cofactors: NAD(+)
  Location: Cytoplasm
  Evidence for the pathway: by sequence model
